Pathway figure: Nrf2 as a target in ovary and ovarian dysfunctions focusing on its antioxidant properties
Paper: Overview of Nrf2 as a target in ovary and ovarian dysfunctions focusing on its antioxidant properties. Taha Ghantabpour, et al. J Ovarian Res. 2025;18(NA). PMC11929342, F4
Candidate Homo sapiens genes, from OCR of the figure and alias matching: PRRT2, PRKCA, PRKCB, PRKCD, PRKCE, PRKCG, PRKCH, PRKCI, PRKCQ, PRKCZ, PRKD3, MTOR, KEAP1, GABPA, NFE2L2, MAPK1, MAPK3, MAPK11, MAPK12, MAPK13, MAPK14, MAPK8, MAPK9, MAPK10, CRK, AIMP2, GRAP2, AHSA1, POLDIP2, GPX1, GPX2, GPX3, GPX4, GPX5, GPX6, GPX7, GPX8, HMOX1, SOD1, SOD2, SOD3

Caption: Signaling pathways involved in Nrf2 inhibitors and simulators in oocyte
